Organism: Escherichia coli O157:H7

Sub-pathway: pyridoxal 5'-phosphate from pyridoxal
Step 1 of 1: Pyridoxine/pyridoxal/pyridoxamine kinase, gene pdxK (Z3684), UniProt Q8XBL0, EC 2.7.1.35
  pyridoxal + ATP = pyridoxal 5'-phosphate + ADP + H(+) [RHEA:10224]
  pyridoxine + ATP = pyridoxine 5'-phosphate + ADP + H(+) [RHEA:25108]
  pyridoxamine + ATP = pyridoxamine 5'-phosphate + ADP + H(+) [RHEA:25104]
  Cofactors: Mg(2+)
  Evidence for the pathway: by sequence model
Step 1 of 1: Pyridoxal kinase PdxY, gene pdxY (Z2648), UniProt Q8X649, EC 2.7.1.35
  pyridoxal + ATP = pyridoxal 5'-phosphate + ADP + H(+) [RHEA:10224]
  Cofactors: Mg(2+)
  Function: Pyridoxal kinase involved in the salvage pathway of pyridoxal 5'-phosphate (PLP). Catalyzes the phosphorylation of pyridoxal to PLP.
  Evidence for the pathway: by sequence model

Sub-pathway: pyridoxamine 5'-phosphate from pyridoxamine
Step 1 of 1: Pyridoxine/pyridoxal/pyridoxamine kinase, gene pdxK (Z3684), UniProt Q8XBL0, EC 2.7.1.35
  pyridoxal + ATP = pyridoxal 5'-phosphate + ADP + H(+) [RHEA:10224]
  pyridoxine + ATP = pyridoxine 5'-phosphate + ADP + H(+) [RHEA:25108]
  pyridoxamine + ATP = pyridoxamine 5'-phosphate + ADP + H(+) [RHEA:25104]
  Cofactors: Mg(2+)
  Evidence for the pathway: by sequence model

Sub-pathway: pyridoxal 5'-phosphate from pyridoxamine 5'-phosphate
Step 1 of 1: Pyridoxine/pyridoxamine 5'-phosphate oxidase, gene pdxH (Z2652), UniProt Q8X647, EC 1.4.3.5
  pyridoxamine 5'-phosphate + O2 + H2O = pyridoxal 5'-phosphate + H2O2 + NH4(+) [RHEA:15817]
  pyridoxine 5'-phosphate + O2 = pyridoxal 5'-phosphate + H2O2 [RHEA:15149]
  Cofactors: FMN
  Function: Catalyzes the oxidation of either pyridoxine 5'-phosphate (PNP) or pyridoxamine 5'-phosphate (PMP) into pyridoxal 5'-phosphate (PLP).
  Evidence for the pathway: by sequence model

Sub-pathway: pyridoxine 5'-phosphate from pyridoxine
Step 1 of 1: Pyridoxine/pyridoxal/pyridoxamine kinase, gene pdxK (Z3684), UniProt Q8XBL0, EC 2.7.1.35
  pyridoxal + ATP = pyridoxal 5'-phosphate + ADP + H(+) [RHEA:10224]
  pyridoxine + ATP = pyridoxine 5'-phosphate + ADP + H(+) [RHEA:25108]
  pyridoxamine + ATP = pyridoxamine 5'-phosphate + ADP + H(+) [RHEA:25104]
  Cofactors: Mg(2+)
  Evidence for the pathway: by sequence model

Sub-pathway: pyridoxal 5'-phosphate from pyridoxine 5'-phosphate
Step 1 of 1: Pyridoxine/pyridoxamine 5'-phosphate oxidase, gene pdxH (Z2652), UniProt Q8X647, EC 1.4.3.5
  pyridoxamine 5'-phosphate + O2 + H2O = pyridoxal 5'-phosphate + H2O2 + NH4(+) [RHEA:15817]
  pyridoxine 5'-phosphate + O2 = pyridoxal 5'-phosphate + H2O2 [RHEA:15149]
  Cofactors: FMN
  Function: Catalyzes the oxidation of either pyridoxine 5'-phosphate (PNP) or pyridoxamine 5'-phosphate (PMP) into pyridoxal 5'-phosphate (PLP).
  Evidence for the pathway: by sequence model

Pathway: pyridoxal 5'-phosphate salvage (cofactor metabolism) in Escherichia coli O157:H7.
